# APOE
Type: protein
Organism: Homo sapiens
Identifier: P02649
Protein name: Apolipoprotein E

Curated causal relations that act on it:
SORT1 (Sortilin) up-regulates the quantity of APOE by binding.
  Evidence (PMID 23283348; Cricetulus griseus, CHO cell): Here, we identified the pro-neurotrophin receptor sortilin as major endocytic pathway for clearance of APOE/Aβ complexes in neurons. Sortilin binds APOE with high affinity. Lack of receptor expression in mice results in accumulation of APOE and of Aβ in the brain and in aggravated plaque burden. Sortilin interacts with all human APOE isoforms.

SRSF11 (Serine/arginine-rich splicing factor 11) stabilizes APOE by post transcriptional regulation.
  Evidence (PMID 31269452; Mus musculus): We demonstrate that SFRS11 directly binds to the 3' UTR of LRP8 mRNA, as well as to the third exon of apoE mRNA, resulting in stabilization of these mRNAs, eventually deactivating JNK signaling.

APOA1 (Apolipoprotein A-I) up-regulates the activity of APOE by relocalization.
  Evidence (PMID 20642861; Homo sapiens): ApoA-I stimulates apoE secretion in mature human adipocytes. The regulation of apoE secretion by apoA-I, is neither dependent upon an increase in gene transcription, nor upon increased release from the Golgi. It may therefore be assumed that, in macrophage models, apoE is stored mainly in the cytoplasm and/or on the cell surface, with apoA-I enabling secretion of this cytoplasmic pool